Curated chemical-gene interactions, Comparative Toxicogenomics Database
Organism: Canis lupus familiaris

The compound results in increased expression of protein:
- NPPA (PMID 2566282)

The compound results in decreased activity of protein:
- REN (PMID 2566282)

The compound results in decreased expression of protein:
- VIP (PMID 2566282)

Interactions in context:
- [the compound binds to and results in decreased activity of ADRB2 protein] which results in decreased secretion of Norepinephrine (PMID 2884805)
- the compound inhibits the reaction [Isoproterenol results in increased activity of REN protein] (PMID 6103674)

Effects on cell and tissue processes:
- the compound inhibits the reaction [Dobutamine results in increased cardiac muscle contraction], in Heart (PMID 1260986)
- the compound inhibits the reaction [midaglizole results in increased cardiac muscle contraction], in Myocardium (PMID 1675573)
- the compound inhibits the reaction [Pentobarbital promotes the reaction [Dobutamine results in increased cardiac muscle contraction]], in Heart (PMID 1260986)
- the compound inhibits the reaction [Yohimbine results in increased cardiac muscle contraction], in Myocardium (PMID 1675573)
- the compound inhibits the reaction [edelfosine affects cellular calcium ion homeostasis], in Madin Darby Canine Kidney Cells (PMID 10455302)
- the compound inhibits the reaction [Epinephrine results in decreased histamine secretion mediated by immunoglobulin], in Mast Cells (PMID 2468293)
- the compound affects oxidative phosphorylation, in Myocardium, Mitochondria (PMID 4463265)
- 5,7-Dihydroxytryptamine inhibits the reaction [the compound results in decreased regulation of blood pressure], in Blood Vessels (PMID 2463453)
- [Adenosine co-treated with [methylatropine co-treated with the compound]] results in decreased regulation of blood pressure, in Arteries (PMID 3929624)
- Desipramine inhibits the reaction [the compound results in decreased regulation of blood pressure], in Blood Vessels (PMID 2463453)
- [Histamine co-treated with the compound] results in decreased regulation of blood pressure, in Cardiovascular System (PMID 6133842)
- Histamine inhibits the reaction [the compound results in increased regulation of blood pressure], in Pulmonary Artery (PMID 6133842)
- [Nitroglycerin co-treated with [methylatropine co-treated with the compound]] results in decreased regulation of blood pressure, in Arteries (PMID 3929624)
- the compound affects regulation of blood pressure, in Cardiovascular System (PMID 1512813)
- [the compound co-treated with Diltiazem] results in decreased regulation of blood pressure, in Cardiovascular System (PMID 3813074)
- [the compound co-treated with Pentobarbital] results in decreased regulation of blood pressure, in Blood Vessels (PMID 2900909)
- [the compound co-treated with Phentolamine] inhibits the reaction [Aminophylline results in increased regulation of blood pressure], in Arteries (PMID 6108802)
- [the compound co-treated with Prazosin] inhibits the reaction [nalmefene results in increased regulation of blood pressure], in Aorta (PMID 3026683)
- [the compound co-treated with Urethane] results in decreased regulation of blood pressure, in Blood Vessels (PMID 2900909)
- [the compound co-treated with Verapamil] results in decreased regulation of blood pressure, in Cardiovascular System (PMID 3813074)
- the compound inhibits the reaction [Aminophylline results in increased regulation of blood pressure], in Arteries (PMID 6108802)
- the compound inhibits the reaction [Enkephalin, Leucine results in increased regulation of blood pressure], in Cardiovascular System (PMID 6295713)
- the compound inhibits the reaction [Isoproterenol affects regulation of blood pressure], in Cardiovascular System (PMID 3800058)
- the compound inhibits the reaction [Isoproterenol results in decreased regulation of blood pressure], in Cardiovascular System (PMID 6688273)
- the compound inhibits the reaction [Isoproterenol results in decreased regulation of blood pressure], in Blood Vessels (PMID 2900909, 6103674)
- the compound inhibits the reaction [[Phenoxybenzamine co-treated with Deoxyepinephrine] results in increased regulation of blood pressure], in Blood Vessels (PMID 2858584)
- the compound results in decreased regulation of blood pressure, in Arteries (PMID 7629900)
- the compound results in decreased regulation of blood pressure, in Cardiovascular System (PMID 6149986)
- the compound results in decreased regulation of blood pressure, in Blood Vessels (PMID 2463453)
- the compound results in increased regulation of blood pressure, in Pulmonary Artery (PMID 6133842)
- [Adenosine co-treated with [methylatropine co-treated with the compound]] results in decreased regulation of heart rate, in Heart (PMID 3929624)
- [Atropine co-treated with the compound] inhibits the reaction [Diltiazem results in increased regulation of heart rate], in Heart (PMID 6831652)
- [Atropine co-treated with the compound] inhibits the reaction [Nifedipine results in increased regulation of heart rate], in Heart (PMID 6831652)
- [Atropine co-treated with the compound] inhibits the reaction [Verapamil results in increased regulation of heart rate], in Heart (PMID 6831652)
- Atropine promotes the reaction [the compound inhibits the reaction [Ketamine results in increased regulation of heart rate]], in Heart (PMID 1151766)
- [the compound co-treated with Diltiazem] results in decreased regulation of heart rate, in Heart (PMID 3813074)
- [the compound co-treated with Pentobarbital] results in decreased regulation of heart rate, in Heart (PMID 2900909)
- [the compound co-treated with Urethane] results in decreased regulation of heart rate, in Heart (PMID 2900909)
- [the compound co-treated with Verapamil] results in decreased regulation of heart rate, in Heart (PMID 3813074)
- the compound inhibits the reaction [Aminophylline results in increased regulation of heart rate], in Heart (PMID 6108802)
- the compound inhibits the reaction [Dobutamine results in increased regulation of heart rate], in Heart (PMID 1260986)
- the compound inhibits the reaction [Isoproterenol affects regulation of heart rate], in Heart (PMID 3800058)
- the compound inhibits the reaction [Isoproterenol results in increased regulation of heart rate], in Heart (PMID 2900909, 6103674, 6248350)
- the compound inhibits the reaction [Ketamine results in increased regulation of heart rate], in Heart (PMID 1151766)
- the compound inhibits the reaction [Oxygen deficiency results in increased regulation of heart rate], in Heart (PMID 7910510)
- the compound inhibits the reaction [Pentobarbital promotes the reaction [Dobutamine results in increased regulation of heart rate]], in Heart (PMID 1260986)
- the compound inhibits the reaction [Xamoterol results in increased regulation of heart rate], in Heart (PMID 6141007)
- the compound promotes the reaction [Atropine results in increased regulation of heart rate], in Heart (PMID 6696128)
- the compound results in decreased regulation of heart rate, in Heart (PMID 2463453, 2566282, 2822246)
- the compound results in decreased regulation of heart rate, in Cardiovascular System (PMID 1093960, 1512813)
- the compound affects regulation of membrane potential, in Trachea (PMID 6275074)
- [Histamine co-treated with the compound] results in decreased vasoconstriction, in Blood Vessels (PMID 6133842)
- [Histamine co-treated with the compound] results in increased vasoconstriction, in Lung, Blood Vessels (PMID 6133842)
- [the compound co-treated with ASL 7022 co-treated with Hexamethonium] results in increased vasoconstriction, in Hindlimb (PMID 2857783)
- [the compound co-treated with Prazosin] inhibits the reaction [nalmefene results in increased vasoconstriction], in Muscle, Skeletal, Blood Vessels (PMID 3026683)
- the compound promotes the reaction [Norepinephrine results in increased vasoconstriction], in Subcutaneous Fat (PMID 961443)
- the compound results in increased vasoconstriction, in Blood Vessels (PMID 6133842, 7858851)
- the compound results in increased vasoconstriction, in Muscle, Skeletal (PMID 2884805)
- the compound results in increased vasoconstriction, in Heart, Blood Vessels (PMID 2429111)
- the compound inhibits the reaction [ASL 7022 results in increased vasodilation], in Hindlimb (PMID 2857783)
- the compound inhibits the reaction [Dobutamine results in increased vasodilation], in Heart, Arteries (PMID 6177943)
- the compound inhibits the reaction [Epinephrine results in increased vasodilation], in Stomach, Blood Vessels (PMID 242223)
- the compound inhibits the reaction [[Hydrocortisone co-treated with Phenoxybenzamine] results in increased vasodilation], in Cardiovascular System (PMID 27935)
- the compound inhibits the reaction [Isoproterenol results in increased vasodilation], in Lung (PMID 5634)
- the compound inhibits the reaction [Isoproterenol results in increased vasodilation], in Stomach, Blood Vessels (PMID 242223)
- the compound inhibits the reaction [Norepinephrine results in increased vasodilation], in Stomach, Blood Vessels (PMID 242223)
- the compound inhibits the reaction [Phenoxybenzamine results in increased vasodilation], in Kidney, Arteries (PMID 6177943)
- the compound inhibits the reaction [Phenoxybenzamine results in increased vasodilation], in Mesenteric Arteries (PMID 6177943)

Compound: Propranolol (MeSH D011433)
